MNXR183557: reaction in the MetaNetX namespace

Reaction: (5Z,8Z,11Z,14Z)-eicosatetraenoate + Reduced flavin + O2 = 8,9-epoxy-(5Z,11Z,14Z)-eicosatrienoate + Flavin + H2O
Not balanced or not checked.
Compounds:
- (5Z,8Z,11Z,14Z)-eicosatetraenoate (MNXM1107770; chebi:32395), C20H31O2, charge -1, SMILES CCCCC/C=C\C/C=C\C/C=C\C/C=C\CCCC(=O)[O-]
- Reduced flavin (MNXM728242; seedM:cpd21035), C12H11N4O2*, charge 0, SMILES [*]N1C2=CC(C)=C(C)C=C2NC2C(=O)NC(=O)N=C21
- O2 (MNXM735438; chebi:15379), O2, charge 0, SMILES O=O
- 8,9-epoxy-(5Z,11Z,14Z)-eicosatrienoate (MNXM6139; chebi:84025), C20H31O3, charge -1, SMILES CCCCC/C=C\C/C=C\CC1OC1C/C=C\CCCC(=O)[O-]
- Flavin (MNXM729101; seedM:cpd11630), C12H9N4O2*, charge 0, SMILES [*]N1C2=CC(C)=C(C)C=C2N=C2C(=O)NC(=O)N=C21
- H2O (WATER; mnx:WATER), H2O, charge 0, SMILES [H]O[H]
EC numbers: 1.14.14.M19

The same reaction in each source database:
- ModelSEED rxn40590: O2 + Arachidonate + Reduced flavin = H2O + H+ + 8,9-EET + Flavin
